Pathway figure: Pentose phosphate pathway and its connections with our metabolic pathways
Paper: Metabolic Reprogramming at the Edge of Redox: Connections Between Metabolic Reprogramming and Cancer Redox State. José J. Serrano, et al. Int J Mol Sci. 2025 Jan;26(2). PMC11765076, F2
Possible Homo sapiens genes, matched automatically to the figure's text: G6PD, RPIA, TKT, PGD, RPE, TALDO1

Caption: The pentose phosphate pathway and its connections with our metabolic pathways. Freely available and retrieved from: https://www.wikipathways.org/instance/WP134 (accessed on 24 December 2024)
